TRIM16 (Homo sapiens): relations recorded in Comparative Toxicogenomics Database
Gene-to-gene relations here were derived automatically, often by joining two papers through a shared chemical. They need not mean that one gene acts on the other.

TRIM16 controls expression of RARB [PMID 16636064].
TRIM16 has its expression controlled by TGFB1 [PMID 30165855].
TRIM16 has its state changed by ABCB1 [PMID 25728017, 28903495]; ALAD [PMID 16341691, 19515364, 20510440, 28903495, 30025905, 30081045]; ALDH2 [PMID 28212632, 28903495]; BACH1 [PMID 28903495, 36096218]; GCLM [PMID 25728017, 28903495]; GSTT1 [PMID 25728017, 28903495]; HECTD4 [PMID 28212632, 28903495]; MT2A [PMID 22005883, 28903495]; MYL2 [PMID 28212632, 28903495]; SLC11A2 [PMID 25483413, 28903495]; SLC4A7 [PMID 17687451, 28903495]; STIM1 [PMID 24953315, 28903495]; TRPC1 [PMID 24953315, 28903495]; VDR [PMID 19515364, 20692022, 23433214, 28903495].
TRIM16 is affected by 17beta-estradiol [PMID 16474171, 27026707, 30165855, 31614463]; 2,2',4,4'-Tetrabromodiphenyl ether [PMID 31675489]; 2,3,7,8-tetrachlorodibenzodioxine [PMID 17517823, 33387578]; 2,4,6-tribromophenol [PMID 31675489]; 2,4,6-trinitrobenzenesulfonic acid [PMID 19524605, 22609641]; 2,4-dibromophenyl 2,4,6-tribromophenyl ether [PMID 31675489]; 3,3',5,5'-tetrabromobisphenol A [PMID 31675489]; Aroclor 1254 [PMID 16934159]; Arsenic Trioxide [PMID 15725085]; Copper [PMID 20971185]; N(alpha)-methyl-L-tryptophan [PMID 31054353]; S-(1,2-dichlorovinyl)-L-cysteine [PMID 33725128]; all-trans-retinoic acid [PMID 16636064, 33167477]; ampicillin [PMID 22609641]; aristolochic acid A [PMID 33212167]; benzo[a]pyrene [PMID 20064835, 21569818, 22610609, 27901495, 32417428]; benzylpenicillin [PMID 22609641]; bisphenol A [PMID 16474171, 29275510, 29718440, 30816183, 31601247, 31675489 and 2 more]; cadmium atom [PMID 21172416, 35301059]; cadmium dichloride [PMID 26472689]; calcitriol [PMID 16002434]; chromium(6+) [PMID 30690063]; cinnamaldehyde [PMID 17178418, 19524605]; cobalt dichloride [PMID 19376846]; curcumin [PMID 17999991].
TRIM16 is affected by decabromodiphenyl ether [PMID 31675489]; diquat [PMID 21172416]; fulvestrant [PMID 31601247]; genistein [PMID 16474171]; indometacin [PMID 21284934]; isoeugenol [PMID 21284934]; ivermectin [PMID 32959892]; lead(0) [PMID 28903495]; methylarsonous acid [PMID 23487506]; nickel atom [PMID 25583101]; nickel sulfate [PMID 22714537]; phenoxymethylpenicillin [PMID 22609641]; polychlorobiphenyl [PMID 16474171]; progesterone [PMID 18037150]; silicon dioxide [PMID 19073995, 25351596]; sodium arsenate [PMID 12727804]; sodium arsenite [PMID 22714537, 25493608, 25879800]; sulforaphane [PMID 31838189]; testosterone enanthate [PMID 17440010]; vanillin [PMID 17178418]; zoledronic acid [PMID 24714768].